Reaction: 2 an oxidized adrenodoxin (MNXM1195) + calcitriol (MNXM1370932) + H2O (WATER) = calcidiol (MNXM1371241) + 2 H(+) (MNXM1) + O2 (MNXM735438) + 2 a reduced  adrenodoxin (MNXM804)
Mass and charge balanced.
Compounds:
- an oxidized adrenodoxin (MNXM1195; metacycM:Oxidized-adrenal-ferredoxins), Fe2S2*8, charge 2, SMILES [*][*][Fe+3]1([*][*])[S-2][Fe+3]([*][*])([*][*])[S-2]1
- calcitriol (MNXM1370932; chebi:17823), C27H44O3, charge 0, SMILES C=C1/C(=C\C=C2/CCC[C@]3(C)[C@@H]([C@H](C)CCCC(C)(C)O)CC[C@@H]23)C[C@@H](O)C[C@@H]1O
- H2O (WATER; mnx:WATER), H2O, charge 0, SMILES [H]O[H]
- calcidiol (MNXM1371241; metacycM:CALCIDIOL), C27H44O2, charge 0, SMILES C=C1CC[C@H](O)C/C1=C\C=C1/CCC[C@]2(C)[C@@H]([C@H](C)CCCC(C)(C)O)CC[C@@H]12
- H(+) (MNXM1; mnx:PROTON), H, charge 1, SMILES [H+]
- O2 (MNXM735438; chebi:15379), O2, charge 0, SMILES O=O
- a reduced  adrenodoxin (MNXM804; metacycM:Reduced-adrenal-ferredoxins), Fe2S2*8, charge 1, SMILES [*][*][Fe+2]1([*][*])[S-2][Fe+3]([*][*])([*][*])[S-2]1

The same reaction in each source database:
- MetaCyc: calcidiol + 2 a reduced  adrenodoxin + dioxygen + 2 H+ => calcitriol + 2 an oxidized adrenodoxin + H2O

Names: calcidiol 1-monooxygenase
EC numbers: 1.14.15.18 (calcidiol 1-monooxygenase)
Source identifiers: MetaCyc CALCIDIOL-1-MONOOXYGENASE-RXN
MetaNetX MNXR196497
